A biosynthetic gene cluster
Organism: Xenorhabdus budapestensis (NCBI taxon 290110)
Biosynthetic class: NRPS, Type I; PKS
Locus: NIBS01000014.1, positions 52424-100650. Evidence linking the locus to the compound: Gene expression correlated with compound production
Annotation: completeness unknown, quality questionable.

Genes, in cluster order
Xbud_02632 (PHM26604.1; 173 aa, + strand): NUDIX hydrolase
Xbud_02633 (PHM26605.1; 335 aa, + strand): hypothetical protein
Xbud_02634 (PHM26606.1; 2023 aa, + strand): malonyl CoA-acyl carrier protein transacylase. predicted role: biosynthetic; domain order PKS_KS(Enediyne-KS) - PKS_AT - PP-binding - PKS_KR
Xbud_02635 (PHM26607.1; 1491 aa, + strand): phenolpthiocerol synthesis type-I polyketide synthase ppsB. predicted role: biosynthetic; domain order PKS_KS(Hybrid-KS) - PKS_KS(Hybrid-KS)
Xbud_02636 (PHM26608.1; 1011 aa, + strand): glutamate-1-semialdehyde-2,1-aminomutase. predicted role: biosynthetic, additional; domain order Aminotran_3
Xbud_02637 (PHM26609.1; 255 aa, + strand): 3-ketoacyl-ACP-reductase CylG. predicted role: biosynthetic, additional; domain order PKS_KR
Xbud_02638 (PHM26610.1; 410 aa, + strand): linear gramicidin synthetase subunit B. predicted role: biosynthetic, additional; domain order NAD_binding_4
Xbud_02639 (PHM26611.1; 265 aa, + strand): amidohydrolase. predicted role: biosynthetic, additional
Xbud_02640 (PHM26612.1; 4366 aa, + strand): pvdj. predicted role: biosynthetic; domain order AMP-binding - PCP - Condensation_LCL - AMP-binding - PCP - Condensation_LCL - AMP-binding - PCP - Epimerization - TIGR01720 - Condensation_DCL - AMP-binding - PCP
Xbud_02641 (PHM26613.1; 2272 aa, + strand): pyoverdine synthetase D. predicted role: biosynthetic; domain order Condensation_LCL - AMP-binding - PCP - Condensation_DCL - AMP-binding - PCP
Xbud_02642 (PHM26614.1; 1669 aa, + strand): Phthiocerol synthesis polyketide synthase type I PpsE. predicted role: biosynthetic; domain order PKS_KS(Trans-AT-KS) - PKS_AT - PKS_KR - PCP
Xbud_02643 (PHM26615.1; 528 aa, + strand): Amino acid adenylation. predicted role: biosynthetic, additional; domain order Condensation_LCL
Xbud_02644 (PHM26616.1; 315 aa, + strand): daunorubicin-DIM-transport ATP-binding protein ABC transporter DrrA. predicted role: transport
Xbud_02645 (PHM26617.1; 365 aa, + strand): ABC transporter. predicted role: transport

Assembly line
Modules named Unk have no recorded position, so they may be out of order or listed twice.
Module Unk01 on Xbud_02640 (NRPS type1): adenylation selecting aspartic acid branched [Structure-based inference; Sequence-based prediction]
Module Unk02 on Xbud_02640 (NRPS type1): adenylation selecting histidine, phenylalanine [Feeding study [PMID 24532262]]
Module Unk03 on Xbud_02640 (NRPS type1): adenylation selecting asparagine [Structure-based inference; Sequence-based prediction]
Module Unk04 on Xbud_02640 (NRPS type1): adenylation selecting asparagine [Feeding study [PMID 24532262]]
Module Unk05 on Xbud_02641 (NRPS type1): adenylation selecting threonine [Structure-based inference; Sequence-based prediction]
Module Unk06 on Xbud_02641 (NRPS type1): adenylation selecting proline [Feeding study [PMID 24532262]]

References: PMID 24532262

This cluster makes fabclavine Ia, fabclavine Ib, fabclavine IIa, fabclavine IIb (MIBiG BGC0001130).

Compounds
fabclavine Ia: C70H125N13O13, 1355.9520 Da; SMILES CC(CCCCCCCC(CCCCCCCC(CCCCCCCC(CCCCCCCC(CCNC(CC(CC(C1CCCN1C(C2NC(C(NC(C(CC(NC2C)=O)NC([C@@H](NC(CC(C(O)=O)N)=O)Cc3ccccc3)=O)=O)CC(N)=O)=O)=O)O)O)=O)O)N)N)N)N; bioactivity: antibacterial, antifungal, cytotoxic, surfactant
fabclavine Ib: C68H121N13O12, 1311.9258 Da; SMILES CC(CCCCCCCC(CCCCCCCC(CCCCCCCC(CCCCCCCC(CCNC(CC(C1CCCN1C(C2NC(C(NC(C(CC(NC2C)=O)NC([C@@H](NC(CC(C(O)=O)N)=O)Cc3ccccc3)=O)=O)CC(N)=O)=O)=O)O)=O)O)N)N)N)N
fabclavine IIa: C67H123N15O13, 1345.9425 Da; SMILES CC(CCCCCCCC(CCCCCCCC(CCCCCCCC(CCCCCCCC(CCNC(CC(CC(C1CCCN1C(C2NC(C(NC(C(CC(NC2C)=O)NC(C(NC(CC(C(O)=O)N)=O)CC3=CN=CN3)=O)=O)CC(N)=O)=O)=O)O)O)=O)O)N)N)N)N
fabclavine IIb: C65H119N15O12, 1301.9163 Da; SMILES CC(CCCCCCCC(CCCCCCCC(CCCCCCCC(CCCCCCCC(CCNC(CC(C1CCCN1C(C2NC(C(NC(C(CC(NC2C)=O)NC(C(NC(CC(C(O)=O)N)=O)CC3=CN=CN3)=O)=O)CC(N)=O)=O)=O)O)=O)O)N)N)N)N